Reaction: 1-octadec-9-enoyl-sn-glycerol 3-phosphate + (11Z)-octadecenoyl-coa = 1-(9Z)-octadecenoyl,2-(11Z)-octadecenoyl-sn-glycerol 3-phosphate + CoA
Not balanced or not checked.
Compounds:
- 1-octadec-9-enoyl-sn-glycerol 3-phosphate (MNXM145555; biggM:1odec9eg3p)
- (11Z)-octadecenoyl-coa (MNXM728523; biggM:ocdcecoa)
- 1-(9Z)-octadecenoyl,2-(11Z)-octadecenoyl-sn-glycerol 3-phosphate (MNXM145697; biggM:pa1819Z18111Z)
- CoA (MNXM727276; chebi:57287), C21H32N7O16P3S, charge -4, SMILES CC(C)(COP(=O)([O-])OP(=O)([O-])OC[C@H]1O[C@@H](N2C=NC3=C2N=CN=C3N)[C@H](O)[C@@H]1OP(=O)([O-])[O-])[C@@H](O)C(=O)NCCC(=O)NCCS

The same reaction in each source database:
- BiGG: Coenzyme A + 1-(9Z)-octadecenoyl,2-(11Z)-octadecenoyl-sn-glycerol 3-phosphate = 1-octadec-9-enoyl-sn-glycerol 3-phosphate + (11Z)-octadecenoyl-coa

Names: 1-octadec-9-enoyl-sn-glycerol 3-phosphateO-acyltransferase ((11Z)-C18:1) (CoA substrate)

Source identifiers: BiGG AGPATCOA1819Z18111Z
MetaNetX MNXR138027
